DUMP biosynthesis in Legionella pneumophila (strain Paris)

Class: Pyrimidine metabolism

Sub-pathway: dUMP from dCTP (dUTP route)
Step 1 of 2: dCTP deaminase, gene dcd (lpp3027), UniProt Q5X0R9, EC 3.5.4.13
  dCTP + H2O + H(+) = dUTP + NH4(+) [RHEA:22680]
  Function: Catalyzes the deamination of dCTP to dUTP.
  Evidence for the pathway: by sequence model
Step 2 of 2: Deoxyuridine 5'-triphosphate nucleotidohydrolase, gene dut (lpp2551), UniProt Q5X242, EC 3.6.1.23
  dUTP + H2O = dUMP + diphosphate + H(+) [RHEA:10248]
  Cofactors: Mg(2+)
  Evidence for the pathway: by sequence model
